Sodium Salicylate
Cavia, Comparative Toxicogenomics Database, MeSH D012980

Sodium Salicylate results in increased expression of mRNA:
- PPARG (PMID 18560754)
